Kinetic measurements of one enzymatic reaction
Escherichia coli: Acting on peptide bonds (peptide hydrolases) (EC 3.4), ampH (P0AD70). Source: AmpH, a bifunctional DD-endopeptidase and DD-carboxypeptidase of Escherichia coli (PMID 22001512).
  - forward direction; rate law Michaelis-Menten; recombinant; 37 °C; concentration((NAcGlc-1,6-anhydroNAcMur-L-Ala-D-Glu-DAP-D-Ala)2) 1e-06 to 2e-05 M, kcat/Km((NAcGlc-1,6-anhydroNAcMur-L-Ala-D-Glu-DAP-D-Ala)2) 500 M^-1 s^-1, concentration(unknown compound) 4e-07 M, kcat 0.016 s^-1, Vmax 3.9e-07 ± 5e-08 mol s^-1 g^-1, Km((NAcGlc-1,6-anhydroNAcMur-L-Ala-D-Glu-DAP-D-Ala)2) 3.16e-05 ± 1.5e-06 M

Reaction: H2O + (NAcGlc-1,6-anhydroNAcMur-L-Ala-D-Glu-DAP-D-Ala)2 <-> 2 NAcGlc-1,6-anhydroNAcMur-L-Ala-D-Glu-DAP-D-Ala (SABIO-RK)